CCNF (cyclin F)
Homo sapiens, UbiBrowser, known E3 ligase substrates

E3 family: F-box

Substrates (4):
- CCP110 (centriolar coiled-coil protein 110): PMID 24658274
- CDC6 (cell division cycle 6): PMID 26818844
- RRM2 (ribonucleotide reductase regulatory subunit M2): PMID 24658274
- TARDBP (TAR DNA binding protein): TDP-43 is a ubiquitylation substrate of the SCFcyclin F complex Importantly, we demonstrate that cyclin F bearing the pathogenic ALS/FTD mutation, S621G, leads to aberrant ubiquitylation of TDP-43 as well as the accumulation of K48-ubiquitylated TDP-43 in neuron-like cells.; PMID 35231559
